Atrazine
Cherax destructor, Comparative Toxicogenomics Database, MeSH D001280

Atrazine affects the activity of protein:
- CAT (PMID 29908168)

Atrazine results in increased activity of protein:
- GSR (PMID 29908168)

Effects on cell and tissue processes:
- Atrazine results in increased gluconeogenesis, in Hemolymph (PMID 29908168)
- Atrazine results in increased glutathione biosynthetic process, in Muscles (PMID 29908168)
- Atrazine results in decreased glutathione transferase activity, in Gills (PMID 29908168)
- Atrazine results in increased glutathione transferase activity, in Hepatopancreas (PMID 29908168)
- Atrazine results in increased lactate biosynthetic process, in Hemolymph (PMID 29908168)
- Atrazine affects superoxide dismutase activity, in Hepatopancreas (PMID 29908168)
- Atrazine affects superoxide dismutase activity, in Muscles (PMID 29908168)
- Atrazine results in increased superoxide dismutase activity, in Gills (PMID 29908168)
